Pathway figure: Molecular mechanisms of osteoporosis in ACTH-secreting pituitary adenomas
Paper: Phenotype-Genotype Association Analysis of ACTH-Secreting Pituitary Adenoma and Its Molecular Link to Patient Osteoporosis. Renzhi Wang, et al. Int J Mol Sci. 2016 Oct;17(10):1654. PMC5085687, Figure 5
Text mining of the figure suggests these Homo sapiens genes: CRH, ANGPT1, SPP1, HTRA1, ADO, GRB2, UNK, NFATC1, JUN, 100187907

Caption: Potential molecular mechanisms of osteoporosis in ACTH-secreting pituitary adenomas. A summary schematic shows the potential signalling pathways for osteoporosis induced by ACTH-secreting pituitary adenomas. It is mediated by three actions: (1) excessive cortisol exerts direct inhibitory effect on osteoblasts or deregulates RANKL (Receptor Activator for Nuclear Factor-κB Ligand), MCSF (Macrophage Colony Stimulating Factor) and TGF β (Transforming Growth Factor-β) pathways; (2) SPP1, COL1A1, NT5E, HTRA1 and ANGPT1 genes secrete from the pituitary to target the skeletal system through well-known bone related pathways; (3) other bone related genes are also involved in this process. Up-regulated genes are coloured in red font; down-regulated genes are coloured in green font. Unverified genes are black. Solid line is the signal transduction that has been confirmed, dotted line is the signal transduction that requires further confirmation. These pathways refer to the literature mining and pathway databases. CRH, Corticotropin-Releasing Hormone; ACTH, Adrenocorticotropic Hormone; GR, glucocorticoid receptors; GRE, glucocorticoid-responsive elements.
